Organism: Escherichia coli K-12 MG1655
Source: RegulonDB 14.5
Location: 396639-398966, forward strand
Promoter sequences: the transcription start is the capital letter

Genes in order:
1. sbmA (b0377): peptide antibiotic/peptide nucleic acid transporter
2. yaiW (b0378): surface-exposed outer membrane lipoprotein

Transcription units:
- sbmA, yaiW, from promoter sbmAp (sigma24), start -86 from sbmA, sequence tcgaaacaattcttatggtcaggctggcgaactaagcgccttgctatgggtcacaatgggCggtttcatttggctgacgct; activated by CpxR-phosphorylated. Weak evidence, PMID 16336047, 20735480.

Operon: sbmA-yaiW
